# NMDA receptor complex (GRIN1, GRIN2C) heterotetramer

Organism: Homo sapiens
Source: CORUM
Cell line: HEK293 cells
Purification: 3D electron microscopy; 3d repertoire
Reference: PMID 36309015

The asymmetric nature of the GluN1a-2C tetramer presents a means to tune the receptor function (PMID: 36309015). NMDARs are obligate heterotetramers composed of GluN1 subunits in combination with GluN2 and/or GluN3 subunits (PMID: 25462293).

Subunits (2):
- GRIN1 (glutamate ionotropic receptor NMDA type subunit 1): Glutamate receptor ionotropic, NMDA 1; 2 copies
- GRIN2C (glutamate ionotropic receptor NMDA type subunit 2C): Glutamate receptor ionotropic, NMDA 2C; 2 copies

Synonyms: NR1-NR2C complex, heterotetrameric
Functions: NMDA glutamate receptor activity; protein tetramerization; NMDA selective glutamate receptor signaling pathway
Disease: NMDA receptors has been implicated in many diseases and injuries including stroke, Parkinson’s disease, Huntington’s disease and schizophrenia (PMID: 16281028).
Drugs: Both memantine and ketamine inhibit NMDARs by occupying the NMDAR's ion channel and occluding current flow. Both drugs are open channel blockers: when the channel is closed, the drugs have little or no ability to enter an unblocked channel or to unbind after blocking the channel. Both drugs exhibit voltage dependence, entering the channel more quickly, leaving the channel more slowly, and inhibiting more effectively as a cell's membrane potential is hyperpolarized (PMID: 25462293). Acamprosate displayes only a weak antagonist activity against NMDA-induced currents in HEK-293 cells expressing NR1-1a/NR2A or NR1-1a/NR2B receptors (PMID: 11369029) and produces its anti-relapse effects via calcium (PMID: 24081303). The anticonvulsant felbamate blocks N-methyl-D-asparate (NMDA) receptors with NR1A subunit, and either the NR2A, NR2B or NR2C subunits (PMID: 10690753).
